Ubiquitin-dependent and -independent lysosomal sorting of GPCRs
Ubiquitination of G Protein-Coupled Receptors: Functional Implications and Drug Discovery. Michael R. Dores, et al. Mol Pharmacol. 2012 Oct;82(4):563-570. PMC3463220, F3

Ubiquitin-dependent and -independent lysosomal sorting of GPCRs. In the classic paradigm, agonist stimulation induces GPCR ubiquitination and internalization to early endosomes. The ubiquitinated GPCR is then recognized by ESCRT-0/HRS harboring an ubiquitin-interacting motif and ESCRT-I and -II containing UBDs. GPCRs are deubiquitinated before sorting into the ILVs of the late endosome/multivesicular body; the later process is regulated by ESCRT-III/charged MVB protein-4 (CHMP4) and the AAA-ATPase VPS4A,B. In contrast to the canonical ESCRT pathway, PAR1 is sorted to lysosomes independent of ubiquitin and the canonical ESCRT machinery. New studies indicate that activated and internalized PAR1 is recognized by the adaptor protein ALIX, which binds to a YPX3L motif within the second intracellular loop of the receptor, and links PAR1 to ESCRT-III/CHMP4 to facilitate sorting to ILVs of MVBs/lysosomes. It is noteworthy that PAR1 is modified with ubiquitin, although ubiquitin is not essential for PAR1 lysosomal sorting, suggesting additional functions for ubiquitin in GPCR regulation that remain to be discovered.
